Schematic representation of the endogenous and microbiota-associated pathways engaged in tryptophan breakdown in the gut environment
Taming the Sentinels: Microbiome-Derived Metabolites and Polarization of T Cells. Lukasz Wojciech, et al. Int J Mol Sci. 2020 Oct;21(20):7740. PMC7589579, F2

(A) Schematic representation of the endogenous and microbiota-associated pathways engaged in tryptophan breakdown in the gut environment. Highlighted in violet is a putative light-independent synthesis pathway of 6-formylindolo [3,2-b]carbazole (FICZ), an endogenous aryl hydrocarbon receptor (AHR) ligand. (B) The Trp metabolites act as AHR and pregnane X receptor (PXR) ligands. Upon activation, AHR and PXR translocate into the nucleus and activate the transcription of target genes. (C) AHR stimuli play an important role in the development of intraepithelial lymphocytes (IEL) subsets and in control of the Treg–Th17 axis. Graphic created with BioRender.

Text mining of the figure suggests these Homo sapiens genes: AHR, ABR, IDO1, CD4
Text mining of the figure suggests these Mus musculus genes: Ahr, Abr, Ido1, Cd4
